IFNA1: innate immunity interactions
Curated in InnateDB. Organism: Homo sapiens.

BRCA1 interacts with IFNA1 (physical association; IFNA1 dna). chromatin immunoprecipitation assays, epithelial cell, breast carcinoma cell, PMID 17374731
CREBBP interacts with IFNA1 (physical association; IFNA1 dna). chromatin immunoprecipitation assays, fibrosarcoma cell line, PMID 19349300
EP300 interacts with IFNA1 (physical association; IFNA1 dna). chromatin immunoprecipitation assays, fibrosarcoma cell line, PMID 19349300
IFNA1 interacts with CR2 (physical association). solid phase assay, PMID 19164292
IFNA1 interacts with IRF3 (physical association; IFNA1 dna). pull down, fibrosarcoma cell line, PMID 11303025; chromatin immunoprecipitation assays, fibrosarcoma cell line, PMID 11303025; unspecified method, PMID 10692430; unspecified method, PMID 11303025; affinity chromatography technology, fibrosarcoma cell line, PMID 14668346; chromatin immunoprecipitation assays, epithelial cell, cervical cancer cell line, PMID 14668346; affinity chromatography technology, fibrosarcoma cell line, PMID 11222729; affinity chromatography technology, epithelial cell, cervical cancer cell line, PMID 11473119
IFNA1 interacts with IRF3 (transcriptional regulation; IFNA1 dna). chromatin immunoprecipitation assays, fibrosarcoma cell line, PMID 19349300
IFNA1 interacts with STAT1 (physical association; IFNA1 dna). chromatin immunoprecipitation assays, epithelial cell, breast carcinoma cell, PMID 17374731
IRF1 interacts with IFNA1 (physical association; IFNA1 dna). unspecified method, PMID 2475256; electrophoretic mobility supershift assay, dendritic cell, monocyte-derived dendritic cell, PMID 12077266; affinity chromatography technology, dendritic cell, monocyte-derived dendritic cell, PMID 12077266; affinity chromatography technology, epithelial cell, cervical cancer cell line, PMID 11473119
IRF1 interacts with IFNA1 (physical association; IRF1 dna, IFNA1 dna). unspecified method, PMID 2475256; electrophoretic mobility supershift assay, dendritic cell, monocyte-derived dendritic cell, PMID 12077266; affinity chromatography technology, dendritic cell, monocyte-derived dendritic cell, PMID 12077266; affinity chromatography technology, epithelial cell, cervical cancer cell line, PMID 11473119
IRF5 interacts with IFNA1 (physical association; IFNA1 dna). pull down, fibrosarcoma cell line, PMID 11303025; chromatin immunoprecipitation assays, fibrosarcoma cell line, PMID 11303025; unspecified method, PMID 11303025
IRF7 interacts with IFNA1 (physical association; IFNA1 dna). unspecified method, PMID 10692430; unspecified method, PMID 11303025; affinity chromatography technology, fibrosarcoma cell line, PMID 14668346; chromatin immunoprecipitation assays, B cell, B-lymphoblastoid cell line, PMID 14668346; electrophoretic mobility shift assay, kidney cell line, PMID 10938111; affinity chromatography technology, epithelial cell, cervical cancer cell line, PMID 11473119
IRF7 interacts with IFNA1 (physical association; IRF7 dna, IFNA1 dna). unspecified method, PMID 10692430; unspecified method, PMID 11303025; affinity chromatography technology, fibrosarcoma cell line, PMID 14668346; chromatin immunoprecipitation assays, B cell, B-lymphoblastoid cell line, PMID 14668346; electrophoretic mobility shift assay, kidney cell line, PMID 10938111; affinity chromatography technology, epithelial cell, cervical cancer cell line, PMID 11473119
IRF7 interacts with IFNA1 (transcriptional regulation; IFNA1 dna). chromatin immunoprecipitation assays, fibrosarcoma cell line, PMID 19349300